Homoserine O-acetyltransferase (gene METXA, UniProt Q0BVW2, HMDBP14001); also called HAT, Homoserine transacetylase, HTA

Organism: Granulibacter bethesdensis CGDNIH1
EC: 2.3.1.31
Specific function: Transfers an acetyl group from acetyl-CoA to L-homoserine, forming acetyl-L-homoserine.
Domains: Abhydrolase_1 (PF00561)

Pathways:
Biosynthesis of amino acids (map01230); Biosynthesis of secondary metabolites (map01110); Cysteine and methionine metabolism (map00270); L-methionine biosynthesis via de novo pathway; Sulfur metabolism (map00920)

Gene Ontology:
Biological process: methionine biosynthetic process
Cellular component: cytoplasm
Molecular function: homoserine O-acetyltransferase activity

References:
PMID 17827295